LEP, leptin (Homo sapiens)
==========================

Lipid-related gene in the LIPID MAPS Proteome Database (LMP012343). Gene ID 3952. UniProt P41159.

Synonyms: OB; OBS; LEPD;
Map Location: 7q31.3
Summary: This gene encodes a protein that is secreted by white adipocytes, and which plays a major role in the regulation of body weight. This protein, which acts through the leptin receptor, functions as part of a signaling pathway that can inhibit food intake and/or regulate energy expenditure to maintain constancy of the adipose mass. This protein also has several endocrine functions, and is involved in the regulation of immune and inflammatory responses, hematopoiesis, angiogenesis and wound healing. Mutations in this gene and/or its regulatory regions cause severe obesity, and morbid obesity with hypogonadism. This gene has also been linked to type 2 diabetes mellitus development. [provided by RefSeq, Jul 2008]
Disease: Leptin deficiency (LEPD) [MIM:614962]: A rare disease characterized by low levels of serum leptin, severe hyperphagia and intractable obesity from an early age Note=The disease is caused by mutations affecting the gene represented in this entry.
Function: May function as part of a signaling pathway that acts to regulate the size of the body fat depot. An increase in the level of LEP may act directly or indirectly on the CNS to inhibit food intake and/or regulate energy expenditure as part of a homeostatic mechanism to maintain constancy of the adipose mass.
Similarity: Belongs to the leptin family
Subcellular Location: Secreted.
Subunit: Interacts with SIGLEC6
KEGG pathways: Adipocytokine signaling pathway; AMPK signaling pathway; Cytokine-cytokine receptor interaction; Jak-STAT signaling pathway; Neuroactive ligand-receptor interaction; Non-alcoholic fatty liver disease (NAFLD)
Reactome pathways: Developmental Biology; Incretin synthesis, secretion, and inactivation; Metabolism of proteins; Peptide hormone metabolism; Signaling by Leptin; Signal Transduction; Synthesis, secretion, and deacylation of Ghrelin; Synthesis, secretion, and inactivation of Glucagon-like Peptide-1 (GLP-1); Transcriptional regulation of white adipocyte differentiation
GO process: adipose tissue development (IEA); adult feeding behavior (ISS); bile acid metabolic process (IEA); bone mineralization involved in bone maturation (IEA); cellular response to L-ascorbic acid (IEA); cellular response to retinoic acid (IEA); central nervous system neuron development (IEA); cholesterol metabolic process (IEA); circadian rhythm (IEA); eating behavior (IEA); energy reserve metabolic process (TAS); fatty acid beta-oxidation (IEA); female pregnancy (IEA); glucose homeostasis (IEA); glucose metabolic process (IEA); glycerol biosynthetic process (IEA); hormone metabolic process (IEA); insulin secretion (IEA); leptin-mediated signaling pathway (IEA); leukocyte tethering or rolling (IEA); negative regulation of apoptotic process (IEA); negative regulation of appetite (ISS); negative regulation of cartilage development (IEA); negative regulation of glucagon secretion (IEA); negative regulation of glutamine transport (IEA); negative regulation of transcription from RNA polymerase II promoter (IEA); negative regulation of vasoconstriction (IEA); ovulation from ovarian follicle (IEA); placenta development (IDA); positive regulation of cell proliferation (IEA); positive regulation of cytokine production (IEA); positive regulation of developmental growth (IDA); positive regulation of follicle-stimulating hormone secretion (IEA); positive regulation of hepatic stellate cell activation (IEA); positive regulation of insulin receptor signaling pathway (IEA); positive regulation of ion transport (IEA); positive regulation of luteinizing hormone secretion (IEA); positive regulation of MAPK cascade (IEA); positive regulation of myeloid cell differentiation (IEA); positive regulation of STAT protein import into nucleus (IEA); positive regulation of tyrosine phosphorylation of Stat3 protein (IEA); regulation of blood pressure (IEA); regulation of fat cell differentiation (IEA); regulation of gluconeogenesis (IEA); regulation of insulin secretion (IEA); regulation of intestinal cholesterol absorption (IEA); regulation of lipoprotein lipid oxidation (IEA); regulation of steroid biosynthetic process (IEA); response to dietary excess (IEA); response to hypoxia (IEA); response to insulin (IEA); response to vitamin E (IEA); tyrosine phosphorylation of STAT protein (IEA)
GO component: cytoplasm (IEA); extracellular region (TAS); extracellular space (ISS)
Domains: Four-helical cytokine, core; Four-helical cytokine-like, core; Leptin